DNA primase large subunit (gene PRIM2, UniProt P49643, HMDBP11900); also called DNA primase 58 kDa subunit, p58

Organism: Homo sapiens
Specific function: DNA primase is the polymerase that synthesizes small RNA primers for the Okazaki fragments made during discontinuous DNA replication.
Domains: DNA_primase_lrg (PF04104)

Reactions:
reaction R00375 (experimental data)
reaction R00376 (experimental data)
reaction R00377 (experimental data)
reaction R00378 (experimental data)

Pathways:
DNA replication (map03030); Purine metabolism (map00230); Pyrimidine metabolism (map00240)

Associated metabolites:
Deoxyadenosine triphosphate; Pyrophosphate; dGTP; dCTP; Thymidine 5'-triphosphate

Gene Ontology:
Biological process: M/G1 transition of mitotic cell cycle; telomere maintenance via recombination; S phase of mitotic cell cycle; G1/S transition of mitotic cell cycle; telomere maintenance via semi-conservative replication; DNA strand elongation involved in DNA replication; DNA replication initiation
Cellular component: replisome; nucleoplasm
Molecular function: DNA binding; 4 iron, 4 sulfur cluster binding; metal ion binding; DNA primase activity